Left side:
- (25S)-3beta-hydroxy-5-cholestenoate [(25S)-cholestenoate]: CHEBI:71567; formula C27H43O3, charge -1; SMILES C[C@H](CCC[C@H](C)C(=O)[O-])[C@H]1CC[C@H]2[C@@H]3CC=C4C[C@@H](O)CC[C@]4(C)[C@H]3CC[C@]12C
- ATP [ATP(4−)]: CHEBI:30616; formula C10H12N5O13P3, charge -4; SMILES Nc1ncnc2c1ncn2[C@@H]1O[C@H](COP(=O)([O-])OP(=O)([O-])OP(=O)([O-])[O-])[C@@H](O)[C@H]1O
- CoA [coenzyme A(4−)]: CHEBI:57287; formula C21H32N7O16P3S, charge -4; SMILES CC(C)(COP(=O)([O-])OP(=O)([O-])OC[C@H]1O[C@@H](n2cnc3c(N)ncnc32)[C@H](O)[C@@H]1OP(=O)([O-])[O-])[C@@H](O)C(=O)NCCC(=O)NCCS
Right side:
- (25S)-3beta-hydroxy-5-cholestenoyl-CoA [(25S)-3β-hydroxy-5-cholesten-26-oyl-CoA(4−)]: CHEBI:83783; formula C48H74N7O18P3S, charge -4; SMILES C[C@H](CCC[C@H](C)C(=O)SCCNC(=O)CCNC(=O)[C@H](O)C(C)(C)COP(=O)([O-])OP(=O)([O-])OC[C@H]1O[C@@H](n2cnc3c(N)ncnc32)[C@H](O)[C@@H]1OP(=O)([O-])[O-])[C@H]1CC[C@H]2[C@@H]3CC=C4C[C@@H](O)CC[C@]4(C)[C@H]3CC[C@]12C
- AMP [adenosine 5'-monophosphate(2−)]: CHEBI:456215; formula C10H12N5O7P, charge -2; SMILES Nc1ncnc2c1ncn2[C@@H]1O[C@H](COP(=O)([O-])[O-])[C@@H](O)[C@H]1O
- diphosphate [diphosphate(3−)]: CHEBI:33019; formula HO7P2, charge -3; SMILES O=P([O-])([O-])OP(=O)([O-])O
Reaction SMILES (left to right): [H][C@@]12C/C=C3/C[C@@H](O)CC[C@]3(C)[C@@]1([H])CC[C@@]1(C)[C@@]2([H])CC[C@]1([H])[C@H](C)CCC[C@H](C)C(=O)[O-].NC1=NC=NC2=C1N=CN2[C@@H]1O[C@H](COP(=O)([O-])OP(=O)([O-])OP(=O)([O-])[O-])[C@@H](O)[C@H]1O.CC(C)(COP(=O)([O-])OP(=O)([O-])OC[C@H]1O[C@@H](N2C=NC3=C2N=CN=C3N)[C@H](O)[C@@H]1OP(=O)([O-])[O-])[C@@H](O)C(=O)NCCC(=O)NCCS>>[H][C@@]12C/C=C3/C[C@@H](O)CC[C@]3(C)[C@@]1([H])CC[C@@]1(C)[C@@]2([H])CC[C@]1([H])[C@]([H])(C)CCC[C@H](C)C(=O)SCCNC(=O)CCNC(=O)[C@H](O)C(C)(C)COP(=O)([O-])OP(=O)([O-])OC[C@H]1O[C@@H](N2C=NC3=C2N=CN=C3N)[C@H](O)[C@@H]1OP(=O)([O-])[O-].NC1=NC=NC2=C1N=CN2[C@@H]1O[C@H](COP(=O)([O-])[O-])[C@@H](O)[C@H]1O.O=P([O-])([O-])OP(=O)([O-])O
Status: approved, chemically balanced.

Enzymes curated in Swiss-Prot (1 proteins, 1 organisms):
- Mycobacterium tuberculosis (strain ATCC 25618 / H37Rv): fadD19, Medium/long-chain-fatty-acid--CoA/3-oxocholest-4-en-26-oate--CoA ligase (P9WQ51; physiological direction left-to-right; experimental; PMID:24244004)

Literature: PMID:24244004

These participants make up RHEA:43880: (25S)-3beta-hydroxy-5-cholestenoate + ATP + CoA = (25S)-3beta-hydroxy-5-cholestenoyl-CoA + AMP + diphosphate
Specific form of: a carboxylate + ATP + CoA = an acyl-CoA + AMP + diphosphate (RHEA:24336)
